A KEGG ortholog group

[Functional classification]
* KEGG Orthology (KO) > Brite Hierarchies > Protein families: genetic information processing > Chaperones and folding catalysts
* Enzymes > 1. Oxidoreductases > 1.14  Acting on paired donors, with incorporation or reduction of molecular oxygen > 1.14.11  With 2-oxoglutarate as one donor, and incorporation of one atom of oxygen into each donor > 1.14.11.7  procollagen-proline 3-dioxygenase
* Chaperones and folding catalysts > Other chaperones and cochaperones > Others

Name of this ortholog: procollagen-proline 3-dioxygenase 3
KEGG ortholog K22460
Symbol: P3H3
EC: 1.14.11.7

[Genes in model organisms]
* Homo sapiens (human): P3H3
* Mus musculus (house mouse): P3h3
* Rattus norvegicus (rat): P3h3
* Danio rerio (zebrafish): p3h3

[Cross-references]
* GO: 0019797

[References]
* Vranka JA et al. Prolyl 3-hydroxylase 1, enzyme characterization and identification of a novel family of enzymes. J Biol Chem 279:23615-21 (2004) doi:10.1074/jbc.M312807200
